Organism: Rhizobium sp. NGR234
Source: RegPrecise 3
Regulator type: Transcription factor
Regulation mode: activator
Size: 1 genes in 1 operons
Method: comparative genomics reconstruction; positions are relative to the first gene's start codon

Regulated operons:
Operon cadA
  Site: TAGCTCTAGTCGCTAGAGGTT at -54 (score 6)
  cadA (NGR_c34490): Lead, cadmium, zinc and mercury transporting ATPase (EC 3.6.3.3)

Regulon: CadR-PbrR regulon
Biological process: Lead resistance; Cadmium resistance
Effector: Lead ion, (Pb2+); Cadmium, ion (Cd2+)
Regulator family: MerR
Regulator locus tag: NGR_c07360
Regulog: CadR-PbrR - Rhizobiales
